Pathway figure: Representation of the main DNA repair pathways involved in platinum salts-induced DNA damage
Paper: Platinum Salts in Patients with Breast Cancer: A Focus on Predictive Factors. Mattia Garutti, et al. Int J Mol Sci. 2019 Jul;20(14):3390. PMC6678596, F1
Possible Homo sapiens genes, matched automatically to the figure's text: ATR, ATM, PALB2, XRCC1, BRCA2, RAD51, SSB, BRCA1

Caption: Representation of the main DNA repair pathways involved in platinum salts-induced DNA damage. SSBs are mainly repaired by the BER pathway, which needs proficient DNA glycosylases that recognize and cleave the damaged base. Then, APE1 removes the abasic site that can be sealed by Polβ and ligases. In the case of DSBs, HR plays a crucial role. The MRN complex recognizes the DSB and recruits ATM and ATR, which can eventually induce cell cycle arrest through p53. Subsequently, ATM can cause the recruitment of BRCA1, BRCA2, and PALB2 which determine the RAD51 loading and the subsequent DNA synthesis. BER: base excision repair; DBS: double-strand break; HR: homologous recombination repair; Pt: platinum salts; SSB: single-strand break.
